Curated chemical-gene interactions, Comparative Toxicogenomics Database
Organism: Rattus norvegicus

Interactions in context:
- the compound inhibits the reaction [Monocrotaline results in increased expression of ACTA2 protein] (PMID 31325423)
- the compound inhibits the reaction [bisphenol A results in increased expression of ATF6 mRNA] (PMID 35699857)
- the compound affects the reaction [bisphenol A results in increased expression of BAX protein] (PMID 39722417)
- the compound inhibits the reaction [bisphenol A results in increased expression of BAX] (PMID 35699857)
- the compound inhibits the reaction [Methotrexate results in increased expression of BAX protein] (PMID 28414158)
- the compound inhibits the reaction [bisphenol A results in decreased expression of BCL2] (PMID 35699857)
- the compound inhibits the reaction [bisphenol A results in decreased expression of BCL2 protein] (PMID 39722417)
- the compound inhibits the reaction [Methotrexate results in decreased expression of BCL2 protein] (PMID 28414158)
- the compound affects the reaction [bisphenol A results in decreased expression of CASP3 protein] (PMID 39722417)
- the compound inhibits the reaction [bisphenol A results in increased expression of CASP3] (PMID 35699857)
- the compound inhibits the reaction [bisphenol A results in decreased activity of CAT protein] (PMID 39722417)
- the compound inhibits the reaction [bisphenol A results in increased expression of CYCS protein] (PMID 39722417)
- the compound inhibits the reaction [bisphenol A results in increased expression of EIF2AK3 mRNA] (PMID 35699857)
- the compound inhibits the reaction [bisphenol A results in increased expression of ERN1 mRNA] (PMID 35699857)
- the compound inhibits the reaction [Methotrexate results in increased activity of GGT1 protein] (PMID 28414158)
- the compound inhibits the reaction [bisphenol A results in increased activity of GPT protein] (PMID 39722417)
- the compound inhibits the reaction [Methotrexate results in increased activity of GPT protein] (PMID 28414158)
- the compound inhibits the reaction [Methotrexate results in decreased expression of HMOX1 mRNA] (PMID 28414158)
- the compound inhibits the reaction [bisphenol A results in increased expression of HSPA5 mRNA] (PMID 35699857)
- the compound inhibits the reaction [Methotrexate results in increased expression of IL1B protein] (PMID 28414158)
- the compound inhibits the reaction [bisphenol A results in increased expression of JAK1 protein] (PMID 39722417)
- the compound inhibits the reaction [bisphenol A results in increased expression of MAPK8 protein] (PMID 39722417)
- the compound inhibits the reaction [Methotrexate results in decreased expression of NFE2L2 mRNA] (PMID 28414158)
- the compound inhibits the reaction [Methotrexate results in decreased expression of NFE2L2 protein] (PMID 28414158)
- the compound inhibits the reaction [Methotrexate results in decreased expression of PPARG mRNA] (PMID 28414158)
- the compound inhibits the reaction [Methotrexate results in decreased expression of PPARG protein] (PMID 28414158)
- the compound inhibits the reaction [bisphenol A results in increased expression of STAT1 protein] (PMID 39722417)
- the compound inhibits the reaction [bisphenol A results in increased expression of TNF protein] (PMID 39722417)
- the compound inhibits the reaction [Methotrexate results in increased expression of TNF protein] (PMID 28414158)

Effects on cell and tissue processes:
- the compound inhibits the reaction [bisphenol A results in increased alkaline phosphatase activity], in Serum (PMID 39722417)
- the compound inhibits the reaction [Methotrexate results in increased alkaline phosphatase activity], in Serum (PMID 28414158)
- the compound inhibits the reaction [[[bisphenol A results in increased detection of oxidative stress] which results in decreased catalase activity] which results in decreased activity of CAT protein], in Liver (PMID 39722417)
- the compound inhibits the reaction [[bisphenol A affects creatinine metabolic process] which results in increased abundance of Creatinine], in Serum (PMID 39722417)
- the compound inhibits the reaction [[bisphenol A results in increased detection of oxidative stress] which results in decreased abundance of Glutathione], in Liver (PMID 39722417)
- the compound inhibits the reaction [[bisphenol A results in increased detection of oxidative stress] which results in decreased abundance of Glutathione], in Kidney (PMID 39722417)
- the compound inhibits the reaction [[bisphenol A results in increased detection of oxidative stress] which results in decreased glutathione peroxidase activity], in Liver (PMID 39722417)
- the compound inhibits the reaction [[bisphenol A results in increased detection of oxidative stress] which results in decreased superoxide dismutase activity], in Liver (PMID 39722417)
- the compound inhibits the reaction [[bisphenol A results in increased detection of oxidative stress] which results in decreased superoxide dismutase activity], in Kidney (PMID 39722417)
- the compound inhibits the reaction [[bisphenol A results in increased detection of oxidative stress] which results in increased abundance of Malondialdehyde], in Liver (PMID 39722417)
- the compound inhibits the reaction [[bisphenol A results in increased detection of oxidative stress] which results in increased abundance of Malondialdehyde], in Kidney (PMID 39722417)
- the compound results in decreased gap junction channel activity, in Liver, Epithelial Cells, Cell Line (PMID 26023933)
- the compound results in decreased gap junction-mediated intercellular transport, in Liver, Cell Line (PMID 25530438)
- the compound inhibits the reaction [Methotrexate results in decreased glutathione biosynthetic process], in Liver (PMID 28414158)
- the compound inhibits the reaction [[bisphenol A affects glutathione metabolic process] which results in decreased abundance of Glutathione], in Brain (PMID 35699857)
- the compound inhibits the reaction [Methotrexate results in increased lactate dehydrogenase activity], in Serum (PMID 28414158)
- the compound inhibits the reaction [[bisphenol A results in increased L-alanine:2-oxoglutarate aminotransferase activity] which results in increased activity of GPT protein], in Serum (PMID 39722417)
- the compound inhibits the reaction [bisphenol A results in increased L-aspartate:2-oxoglutarate aminotransferase activity], in Serum (PMID 39722417)
- the compound inhibits the reaction [Methotrexate results in increased L-aspartate:2-oxoglutarate aminotransferase activity], in Serum (PMID 28414158)
- the compound inhibits the reaction [Methotrexate results in increased lipid catabolic process], in Liver (PMID 28414158)
- the compound inhibits the reaction [bisphenol A results in increased negative regulation of catalase activity], in Brain (PMID 35699857)
- the compound inhibits the reaction [bisphenol A results in increased negative regulation of glutathione peroxidase activity], in Brain (PMID 35699857)
- the compound inhibits the reaction [bisphenol A results in increased negative regulation of superoxide dismutase activity], in Brain (PMID 35699857)
- the compound inhibits the reaction [Methotrexate results in increased nitric oxide biosynthetic process], in Liver (PMID 28414158)
- the compound inhibits the reaction [bisphenol A results in increased positive regulation of activation of Janus kinase activity], in Brain (PMID 35699857)
- the compound inhibits the reaction [bisphenol A results in increased positive regulation of tumor necrosis factor production], in Brain (PMID 35699857)
- the compound inhibits the reaction [bisphenol A results in increased positive regulation of tyrosine phosphorylation of STAT protein], in Brain (PMID 35699857)
- the compound inhibits the reaction [bisphenol A results in decreased superoxide dismutase activity], in Liver (PMID 39722417)
- the compound inhibits the reaction [bisphenol A results in decreased superoxide dismutase activity], in Kidney (PMID 39722417)
- the compound inhibits the reaction [Methotrexate results in decreased superoxide dismutase activity], in Liver (PMID 28414158)
- the compound inhibits the reaction [[bisphenol A affects urea metabolic process] which results in increased abundance of Urea], in Serum (PMID 39722417)

Compound: 18alpha-glycyrrhetinic acid (MeSH C119129)
